Reaction: 4-Carboxy-4-hydroxy-2-oxoadipate <-> H2O + 4-Carboxy-2-hydroxy-cis,cis-muconate (SABIO-RK)